Drug: Sematilide hydrochloride (USAN)
KEGG drug D04955

## Properties
- Formula: C14H23N3O3S. HCl
- Exact mass: 349.1227
- Mol weight: 349.8767

## Efficacy
- Antiarrhythmic, Potassium channel blocker

## Targets
- KCNH2

## Interactions
- DDI search

## Class
- Cardiovascular agent
- DG01653  Antiarrhythmics
- DG01648  Class III antiarrhythmic agent

## Classification
- Drug groups > Cardiovascular agent > DG01653  Antiarrhythmics > DG01648  Class III antiarrhythmic agent
- Target-based classification of drugs > Ion channels > Voltage-gated ion channels > Potassium channels > KCNH2

## Comment
- Sematilide derivative

## Cross-references
- CAS: 101526-62-9
- PubChem: 17398229
- LigandBox: D04955
